Ortholog: HCLS1-associated protein X-1
KEGG ortholog K16220
Symbol: HAX1

Diseases
Neutropenic disorders (H00100)

Functional classification
KEGG Orthology (KO) > Brite Hierarchies > Protein families: genetic information processing > Messenger RNA biogenesis
Messenger RNA biogenesis > Eukaryotic type > mRNA surveillance and transport factors > Factors involved in mRNA localization > Trans-acting binding proteins

Genes in model organisms
Homo sapiens (human): HAX1
Mus musculus (house mouse): Hax1
Rattus norvegicus (rat): Hax1
Danio rerio (zebrafish): hax1

References
Simmen T. Hax-1: a regulator of calcium signaling and apoptosis progression with multiple roles in human disease. Expert Opin Ther Targets 15:741-51 (2011) doi:10.1517/14728222.2011.561787
Yap SV et al. HAX-1: a family of apoptotic regulators in health and disease. J Cell Physiol 226:2752-61 (2011) doi:10.1002/jcp.22638
Ortiz DF et al. Identification of HAX-1 as a protein that binds bile salt export protein and regulates its abundance in the apical membrane of Madin-Darby canine kidney cells. J Biol Chem 279:32761-70 (2004) doi:10.1074/jbc.M404337200
